DRAM2: pathway-derived functional interactions
Reactome functional interaction network. Organism: Homo sapiens.

DRAM2 is acted on by [expression control] EP300, MEF2A.